MNXR102755: PI4P3K 18 0 20 4

Reaction: 1-Phosphatidyl-1D-myo-inositol 4-phosphate (homo sapiens, C18:0, C20:4) cytosol (MNXM147362) + ATP (MNXM3) = Pail34p hs 18 0 20 4 (MNXM148401) + ADP (MNXM40333)
Not balanced or not checked.

The same reaction in each source database:
- BiGG PI4P3K_18_0_20_4 (PI4P3K 18 0 20 4): ADP C10H12N5O10P2 + H+ + Pail34p hs 18 0 20 4[c] = ATP C10H12N5O13P3 + 1-Phosphatidyl-1D-myo-inositol 4-phosphate (homo sapiens, C18:0, C20:4) cytosol
